Pathway figure: Synthetic lethal pathway: single pathway
Paper: Development of synthetic lethality in cancer: molecular and cellular classification. Shijie Li, et al. Signal Transduct Target Ther. 2020;5:241. PMC7573576, F2
Text mining of the figure suggests these Homo sapiens genes: ARID1A, ARID1B, SMARCC1, SMARCA4, ACTL6A, SMARCD1, SMARCB1, SMARCC2

Caption: Synthetic lethal pathway: single pathway. a Single pathway concept. (i) A pathway performs an essential survival function to maintain cell survival; Protein complex A2 formed by the joint expression of multiple genes (S1, S2, S3, etc.) is an essential factor of this pathway. (ii) Abnormality (mutation, overexpression, or inhibited) of two or more genes in the complex leads the cell death, while only one mutated gene of the complex is viable. b Examples of the SWI/SNF complex. (i) Mutation of the ARID1A subunit of the SWI/SNF complex may turn normal cells into cancers like ovarian cancer and tumor cells still survive. (ii) Inhibition of ARID1B, another subunit of the SWI/SNF complex, will cause the complex collapse and synthetic lethality. Star shape of genes represents a mutation; syringe represents inhibitors; viable cells are depicted as ovals; and inviable cells are depicted as random shapes
